Reaction: (1S,4S)-camphor (MNXM1108054) + a reduced putidaredoxin [iron-sulfur] cluster (MNXM163571) + O2 (MNXM735438) = an oxidized putidaredoxin [iron-sulfur] cluster (MNXM12543) + (1S,4S,5R)-5-hydroxycamphor (MNXM97356) + H2O (WATER)
Not balanced or not checked.
Compounds:
- (1S,4S)-camphor (MNXM1108054; chebi:15397), C10H16O, charge 0, SMILES CC1(C)[C@H]2CC[C@]1(C)C(=O)C2
- a reduced putidaredoxin [iron-sulfur] cluster (MNXM163571; metacycM:Reduced-Putidaredoxins), Fe2S2*8, charge 1, SMILES [*][*][Fe+2]1([*][*])[S-2][Fe+3]([*][*])([*][*])[S-2]1
- O2 (MNXM735438; chebi:15379), O2, charge 0, SMILES O=O
- an oxidized putidaredoxin [iron-sulfur] cluster (MNXM12543; metacycM:Oxidized-Putidaredoxins), Fe2S2*8, charge 2, SMILES [*][*][Fe+3]1([*][*])[S-2][Fe+3]([*][*])([*][*])[S-2]1
- (1S,4S,5R)-5-hydroxycamphor (MNXM97356; metacycM:CPD-14062), C10H16O2, charge 0, SMILES CC1(C)[C@@H]2CC(=O)[C@@]1(C)C[C@H]2O
- H2O (WATER; mnx:WATER), H2O, charge 0, SMILES [H]O[H]

The same reaction in each source database:
- ModelSEED: O2 + 2 H+ + (-)-Camphor + Reduced-Putidaredoxins = H2O + (-)-3-exo-hydroxycamphor + Oxidized-Putidaredoxins

Names: (-)-camphor 5-monooxygenase; RXN-13041.c; camphor 5-monooxygenase
EC numbers: 1.14.15.1 (camphor 5-monooxygenase)
Source identifiers: ModelSEED rxn23341
MetaNetX MNXR176576
